Candidate Homo sapiens genes, from OCR of the figure and alias matching: CYTOR, GSK3B, CTNNB1, H19

Caption: Role of lncRNAs in EMT regulation via Wnt/β-catenin signaling pathway in CRC. CYTOR inhibited CK1-dependent phosphorylation of cytoplasmic β-catenin, promoting nuclear translocation of β-catenin. By suppressing GSKβ-mediated phosphorylation, SLCO4A1-AS1 increased the stability of β-catenin. CTD903 suppressed cell invasion, migration, EMT, and Wnt/β-catenin signaling through down regulation of β-catenin. (Created with www.BioRender.com)
Paper: Long non-coding RNAs as the critical regulators of epithelial mesenchymal transition in colorectal tumor cells: an overview. Amir Abbas Hamidi, et al. Cancer Cell Int. 2022;22:71. PMC8832734, F1
Pathway figure: Long non-coding RNAs as the critical regulators of epithelial mesenchymal transition in colorectal tumor cells: an overview
